# UriR regulon

Organism: Corynebacterium efficiens YS-314
Source: RegPrecise 3
Regulator type: Transcription factor
Regulation mode: repressor
Size: 4 genes in 1 operons
Method: comparative genomics reconstruction; positions are relative to the first gene's start codon

Regulated operons:
- uriR-rbsK-uriT-uriH. Site: ATGTAAACGTTTACAT at -48 (score 6.4). Genes: uriR (CE1485): Uridine utilization transcriptional regulator UriR, LacI family; rbsK (CE1484): Ribokinase (EC 2.7.1.15); uriT (CE1483): Uridine transporter; uriH (CE1482): Inosine-uridine preferring nucleoside hydrolase (EC 3.2.2.1).

Biological process: Pyrimidine utilization; Uridine utilization
Effector: New effector
Regulator family: LacI
Regulator locus tag: CE1485
Regulog: UriR - Corynebacteriaceae
